Reaction: 2 Reduced acceptor + CO2 + hydrogen cyanide = glycine + 2 Acceptor
Not balanced or not checked.
Compounds:
- Reduced acceptor (MNXM1102419; keggC:C00030)
- CO2 (MNXM13; chebi:16526), CO2, charge 0, SMILES O=C=O
- hydrogen cyanide (MNXM727657; chebi:18407), CHN, charge 0, SMILES [H]C#N
- glycine (MNXM29; chebi:57305), C2H5NO2, charge 0, SMILES [NH3+]CC(=O)[O-]
- Acceptor (MNXM8975; keggC:C00028)

The same reaction in each source database:
- KEGG: Glycine + 2 Acceptor <=> Hydrogen cyanide + CO2 + 2 Reduced acceptor

Names: glycine:acceptor oxidoreductase (hydrogen-cyanide-forming); glycine dehydrogenase (cyanide-forming)
EC numbers: 1.4.99.5 (glycine dehydrogenase (cyanide-forming))
Source identifiers: KEGG R05704
MetaNetX MNXR146903
